One subsystem of Curated model of A. baumannii ATCC 19606 (BioModels MODEL2406250008), a genome-scale metabolic model of Acinetobacter baumannii ATCC 19606 = CIP 70.34 = JCM 6841: 1 reaction and 8 genes.

reaction | equation | compartment | EC | gene rule | PMID
synthesis of undecanoyl-[acyl-carrier protein] | Propanoyl-[acyl-carrier protein] + 4 Malonyl-[acyl-carrier protein] + 8 NADPH → 8 NADP+ + Undecanoyl-[acyl-carrier protein] + 4 CO2 + 4 Acyl-carrier protein | cytoplasm | 1.1.1.100, 1.3.1.9, 2.3.1.41, 2.3.1.180, 4.2.1.- | PROKKA_03462 and PROKKA_00604 and (PROKKA_03267 or PROKKA_02588 or PROKKA_02772 or PROKKA_00377) and PROKKA_00091 and PROKKA_02657 | -

Genes: PROKKA_03462, PROKKA_00604, PROKKA_03267, PROKKA_02588, PROKKA_02772, PROKKA_00377, PROKKA_00091, PROKKA_02657

Subsystem: Fatty acid biosynthesis (undecanoic acid